PIK3AP1: innate immunity interactions
Curated in InnateDB. Organism: Homo sapiens.

PIK3AP1 interacts with POLR2F (transcriptional regulation; PIK3AP1 dna). chromatin immunoprecipitation assay, lymphocyte, Burkitt lymphoma cell line, PMID 23994473
REL interacts with PIK3AP1 (physical association; PIK3AP1 dna). electrophoretic mobility supershift assay, embryonic kidney cell line, PMID 18245482; chromatin immunoprecipitation assays, B cell, non-Hodgkin's lymphoma cell line, PMID 18245482